Aminoacyl-tRNA biosynthesis
Source: KEGG, through Pathway Commons. Organism: Saccharomyces cerevisiae.
Linked maps: Alanine, aspartate and glutamate metabolism; Arginine and proline metabolism; Cysteine and methionine metabolism; Glycine, serine and threonine metabolism; Histidine metabolism; Lysine biosynthesis; Phenylalanine, tyrosine and tryptophan biosynthesis; Tryptophan metabolism; Valine, leucine and isoleucine biosynthesis
Genes (4): DIA4, FRS2, MSR1, PET112
Small molecules (71): (6S)-5,6,7,8-tetrahydrofolic acid; 10-formyltetrahydrofolic acid; ADP; ATP; Ala-tRNA(Ala); Arg-tRNA(Arg); Asn-tRNA(Asn); Asp-tRNA(Asn); Asp-tRNA(Asp); Cys-tRNA(Cys); Gln-tRNA(Gln); Glu-tRNA(Gln); Glu-tRNA(Glu); Gly-tRNA(Gly); His-tRNA(His); Ile-tRNA(Ile); L-Seryl-tRNA(Sec); L-alanine; L-arginine; L-asparagine; L-aspartic acid; L-cysteine; L-glutamic acid; L-glutamine; L-histidine; L-isoleucine; L-leucine; L-lysine; L-methionine; L-phenylalanine; L-proline; L-serine; L-threonine; L-tryptophan; L-tyrosine; L-valine; Leu-tRNA(Leu); Lys-tRNA(Lys); Met-tRNA(Met); Phe-tRNA(Phe); Pro-tRNA(Pro); Ser-tRNA(Ser); Thr-tRNA(Thr); Trp-tRNA(Trp); Tyr-tRNA(Tyr); Val-tRNA(Val); adenosine 5'-monophosphate; diphosphoric acid; fMet-tRNA(fMet); glycine; phosphoric acid; tRNA(Ala); tRNA(Arg); tRNA(Asn); tRNA(Asp); tRNA(Cys); tRNA(Glu); tRNA(Gly); tRNA(His); tRNA(Ile); tRNA(Leu); tRNA(Lys); tRNA(Met); tRNA(Phe); tRNA(Pro); tRNA(Sec); tRNA(Ser); tRNA(Thr); tRNA(Trp); tRNA(Tyr); tRNA(Val)
The pairs below are inferred automatically from reactions and complexes. Any citations are for those, not for the pair itself.

Binary relations derived from the pathway's reactions:
Each of L-glutamic acid, ADP, L-glutamine, phosphoric acid, Glu-tRNA(Gln), Gln-tRNA(Gln), Asn-tRNA(Asn) is consumed under control of PET112.
Each of L-arginine, tRNA(Arg) is consumed under control of MSR1.
Each of L-serine, tRNA(Ser), tRNA(Sec) is consumed under control of DIA4.
Each of L-phenylalanine, tRNA(Phe) is consumed under control of FRS2.
Each of glycine, tRNA(Gly) is used to produce Gly-tRNA(Gly), adenosine 5'-monophosphate.
Each of L-leucine, tRNA(Leu) is used to produce Leu-tRNA(Leu), adenosine 5'-monophosphate.
10-formyltetrahydrofolic acid is used to produce (6S)-5,6,7,8-tetrahydrofolic acid [PMID 2147474, 8567683, 11096114, 11381136, 12450384, 12937168 and 3 more]; fMet-tRNA(fMet).
Each of L-histidine, tRNA(His) is used to produce His-tRNA(His), adenosine 5'-monophosphate.
L-glutamic acid is used to produce ATP, Asp-tRNA(Asn), Glu-tRNA(Gln), Glu-tRNA(Glu), L-glutamine, adenosine 5'-monophosphate.
Each of adenosine 5'-monophosphate, Glu-tRNA(Glu) is used to produce ATP, L-glutamic acid, tRNA(Glu).
Each of L-valine, tRNA(Val) is used to produce Val-tRNA(Val), adenosine 5'-monophosphate.
Each of L-arginine, tRNA(Arg) is used to produce Arg-tRNA(Arg), adenosine 5'-monophosphate.
Met-tRNA(Met) is used to produce (6S)-5,6,7,8-tetrahydrofolic acid, fMet-tRNA(fMet).
Each of L-methionine, tRNA(Met) is used to produce Met-tRNA(Met), adenosine 5'-monophosphate.
ADP is used to produce ATP [PMID 18469, 40615, 177353, 211388, 211390, 1278465 and 34 more]; Asp-tRNA(Asn), L-glutamine.
Each of L-tryptophan, tRNA(Trp) is used to produce Trp-tRNA(Trp), adenosine 5'-monophosphate.
Each of L-threonine, tRNA(Thr) is used to produce Thr-tRNA(Thr), adenosine 5'-monophosphate.
Each of L-alanine, tRNA(Ala) is used to produce Ala-tRNA(Ala), adenosine 5'-monophosphate.
Each of L-aspartic acid, tRNA(Asp) is used to produce Asp-tRNA(Asp), adenosine 5'-monophosphate.
L-serine is used to produce L-Seryl-tRNA(Sec), Ser-tRNA(Ser), adenosine 5'-monophosphate.
Each of L-isoleucine, tRNA(Ile) is used to produce Ile-tRNA(Ile), adenosine 5'-monophosphate.
Each of L-asparagine, tRNA(Asn) is used to produce Asn-tRNA(Asn), adenosine 5'-monophosphate.
Each of L-proline, tRNA(Pro) is used to produce Pro-tRNA(Pro), adenosine 5'-monophosphate.
Each of L-phenylalanine, tRNA(Phe) is used to produce Phe-tRNA(Phe), adenosine 5'-monophosphate.
Each of L-cysteine, tRNA(Cys) is used to produce Cys-tRNA(Cys), adenosine 5'-monophosphate.
Each of L-tyrosine, tRNA(Tyr) is used to produce Tyr-tRNA(Tyr), adenosine 5'-monophosphate.
Each of L-lysine, tRNA(Lys) is used to produce Lys-tRNA(Lys), adenosine 5'-monophosphate.
Each of L-glutamine, Glu-tRNA(Gln) is used to produce Gln-tRNA(Gln), L-glutamic acid.
Each of phosphoric acid, Asn-tRNA(Asn) is used to produce ATP, Asp-tRNA(Asn), L-glutamine.
Gln-tRNA(Gln) is used to produce ATP, Glu-tRNA(Gln), L-glutamine.
tRNA(Glu) is used to produce Glu-tRNA(Glu), adenosine 5'-monophosphate.
tRNA(Ser) is used to produce Ser-tRNA(Ser), adenosine 5'-monophosphate.
tRNA(Sec) is used to produce L-Seryl-tRNA(Sec), adenosine 5'-monophosphate.
FRS2 controls production of Phe-tRNA(Phe), adenosine 5'-monophosphate.
PET112 controls production of ATP, Asp-tRNA(Asn), Gln-tRNA(Gln), Glu-tRNA(Gln), L-glutamic acid, L-glutamine.
MSR1 controls production of Arg-tRNA(Arg), adenosine 5'-monophosphate.
DIA4 controls production of L-Seryl-tRNA(Sec), Ser-tRNA(Ser), adenosine 5'-monophosphate.
glycine reacts with tRNA(Gly).
L-leucine reacts with tRNA(Leu).
10-formyltetrahydrofolic acid reacts with Met-tRNA(Met).
L-histidine reacts with tRNA(His).
L-glutamic acid reacts with ADP, Asn-tRNA(Asn), Gln-tRNA(Gln), phosphoric acid, tRNA(Glu).
adenosine 5'-monophosphate reacts with Glu-tRNA(Glu), diphosphoric acid.
L-valine reacts with tRNA(Val).
L-arginine reacts with tRNA(Arg).
L-methionine reacts with tRNA(Met).
ADP reacts with Asn-tRNA(Asn), Gln-tRNA(Gln), phosphoric acid.
L-tryptophan reacts with tRNA(Trp).
L-threonine reacts with tRNA(Thr).
L-alanine reacts with tRNA(Ala).
L-aspartic acid reacts with tRNA(Asp).
L-serine reacts with tRNA(Sec), tRNA(Ser).
L-isoleucine reacts with tRNA(Ile).
L-asparagine reacts with tRNA(Asn).
L-proline reacts with tRNA(Pro).
L-phenylalanine reacts with tRNA(Phe).
L-cysteine reacts with tRNA(Cys).
L-tyrosine reacts with tRNA(Tyr).
L-lysine reacts with tRNA(Lys).
L-glutamine reacts with Glu-tRNA(Gln).
phosphoric acid reacts with Asn-tRNA(Asn), Gln-tRNA(Gln).
Glu-tRNA(Glu) reacts with diphosphoric acid.